F2: innate immunity interactions
Curated in InnateDB. Organism: Homo sapiens.

Complex of 103 interactors (physical association). anti bait coimmunoprecipitation, peripheral blood, PMID 22278372
F2 physically interacts with FGG (physical interaction). surface plasmon resonance, PMID 21757718